# hsa-miR-4316

Organism: Homo sapiens
Source: miRTarBase
Content: experimentally tested microRNA to target interactions; genes are those of the organism named

Repressed targets with strong evidence (1):
- VEGFA (vascular endothelial growth factor A): Luciferase reporter assay, Western blotting, Immunofluorescence, qRT-PCR; PMID 32123520

Weak evidence from HITS-CLIP, PMID 19536157 (1):
KCNMB1

Weak evidence from HITS-CLIP, PMID 23313552 (6):
CCDC120 CD209 DHDDS IPO9 LIN9 SRPRA

Weak evidence from HITS-CLIP, PMID 23824327 (9):
- ARL5A (ARF like GTPase 5A)
- EIF2S3 (eukaryotic translation initiation factor 2 subunit gamma)
- NCS1 (neuronal calcium sensor 1)
- RAX (retina and anterior neural fold homeobox)
- RPP38-DT (RPP38 divergent transcript)
- SNTN (sentan, cilia apical structure protein)
- TTLL7 (tubulin tyrosine ligase like 7)
- YIPF4 (Yip1 domain family member 4)
- ZNF277 (zinc finger protein 277)

Weak evidence from HITS-CLIP, PMID 27418678 (2):
- REEP3 (receptor accessory protein 3)
- SCYL3 (SCY1 like pseudokinase 3)

Weak evidence from PAR-CLIP, PMID 20371350 (4):
CALU DGAT2 SMC4 SURF4

Weak evidence from PAR-CLIP, PMID 21572407 (5):
CBX5, LIMD1, NUP155, RRM2, SLC24A4

Weak evidence from PAR-CLIP, PMID 22012620 (2):
ARHGAP1, TRMT9B

Weak evidence from PAR-CLIP, PMID 22100165 (2):
- SGCD (sarcoglycan delta)
- ZNF774 (zinc finger protein 774)

Weak evidence from PAR-CLIP, PMID 22291592 (1):
RAB11FIP4

Weak evidence from PAR-CLIP, PMID 23446348 (4):
- ACTG1 (actin gamma 1)
- DIABLO (diablo IAP-binding mitochondrial protein)
- DVL3 (dishevelled segment polarity protein 3)
- YOD1 (YOD1 deubiquitinase)

Weak evidence from PAR-CLIP, PMID 23592263 (37):
SEC24A GLO1 PLXNA1 HSDL1 GARIN3 EFNB1 BSCL2 ADM OLR1 EFHD2 KCTD21 LMBR1L ASB1 IL2RB PRRC2A TGFBR2 HOXC13 KLHDC8B TSR1 GNB1L KRT80 CCDC117 DDX52 PMAIP1 NAV1
SNX19 LAMA5 SMARCD1 NECAB3 TXNDC16 DPM2 ZC3HAV1L TWIST1 ATP6V0B KIF3A LASP1 E2F3

Weak evidence from PAR-CLIP, PMID 24398324 (2):
NCOA3 TMEM94

Weak evidence from PAR-CLIP, PMID 26701625 (23):
CTDSP1, PPIB, MYH9, CXCL8, ANKS1A, ARHGDIA, CCDC127, TOMM40, MSX1, WDTC1, LIPH, SETD7, TRAPPC10, ASGR2, NFIC, MRPL44, MYC, SRF, KMT2B, FGF19, LMNB2, PHLDA1, CLDN4

Weak evidence from PAR-CLIP, PMID 27292025 (9):
CLDN12 EIF5AL1 HARBI1 IFITM3 KCNIP3 MEAF6 NR2F6 RPL23A ZBTB34
